Complex: FXN-ISCU-NFS1-ISD11 complex
Species: Mammalia
Database: CORUM
Functions: regulation of iron-sulfur cluster assembly; mitochondrion
Disease: OMIM:229300 Friedreich ataxia
Cell line: HeLa cells
Purification: pull down; coimmunoprecipitation
Reference: PMID 21298097

Subunits (4):
- FXN: Frataxin, mitochondrial
- Iscu: Iron-sulfur cluster assembly enzyme ISCU, mitochondrial 
- Lyrm4: LYR motif-containing protein 4
- Nfs1: Cysteine desulfurase, mitochondrial
